Cisplatin
Cricetulus griseus, Comparative Toxicogenomics Database, MeSH D002945

Cisplatin results in increased phosphorylation of protein:
- H2AX (PMID 24743697)

Cisplatin results in increased expression of protein:
- TP53BP1 (PMID 24743697)

Interactions in context:
- [Decitabine results in decreased activity of DNMT1 protein] which results in increased susceptibility to Cisplatin (PMID 18314485)
- ERCC1 protein results in increased susceptibility to Cisplatin (PMID 21324906)
- ERCC2 gene mutant form results in increased susceptibility to Cisplatin (PMID 28027876)

Effects on cell and tissue processes:
- [ERCC2 gene mutant form results in increased susceptibility to Cisplatin] which results in increased negative regulation of mitotic cell cycle, in CHO Cells (PMID 28027876)
